Pathway figure: Molecular mechanisms that regulate quiescence and activation of McSCs niche in telogen and anagen, respectively
Paper: Regulation of melanocyte stem cells in the pigmentation of skin and its appendages: Biological patterning and therapeutic potentials. Weiming Qiu, et al. Exp Dermatol. ;28(4):395-405. PMC6488374, Figure 3
Candidate Homo sapiens genes, from OCR of the figure and alias matching: DLL1, DKK3, DAB2, LRP5, LRP6, LAP, NFIB, COL17A1, SMAD2, HES1, MITF, EDN1, EDN2, CTNNB1

Caption: Molecular mechanisms that regulate quiescence and activation of McSCs niche in telogen and anagen, respectively. In telogen, HFSCs-derived signaling molecules, such as TGF-β, Sfrp1, DKK3, Dab2, Jagged, keep McSCs quiescent by activating the intracellular signaling pathway. In early anagen, paracrine-derived signaling molecules, such as Edn1/2 and Wnt, induce regeneration and migration of McSCs.
